Organism: Bacillus subtilis 168
Source: SubtiWiki

Activated targets (10):
Operon cotH-cotB-ywrJ
  - cotH (BSU_36060), protein kinase
  - cotB (BSU_36050), spore coat protein (outer)
  - ywrJ (BSU_36040), sporulation protein
- cotG (BSU_36070), spore coat protein
- cotX (BSU_11760), spore crust protein (insoluble fraction)
- spoVIF (BSU_11810), unknown
Operon cgeA-cgeB
  - cgeA (BSU_19780), spore crust glycoprotein
  - cgeB (BSU_19790), UDP-glucose-dependent glycosyltransferase
Operon cotY-cotZ
  - cotY (BSU_11750), spore crust protein (insoluble fraction)
  - cotZ (BSU_11740), spore crust anchor protein

Repressed targets (1):
- cotU (BSU_17670), outer spore coat protein

Regulon: gerR regulon
unknown
Regulator gene: DNA-binding regulator
Function: spore coat formation and resistance of spores to lysozyme
Locus: BSU_15090
